Pathway figure: Mechanisms and immunotherapeutic targets for glioblastoma (GBM)
Paper: Immunotherapy for cancer in the central nervous system: Current and future directions. David C. Binder, et al. Oncoimmunology. 2016 Feb;5(2):e1082027. PMC4801467, F1
Automatic matches of the figure's words to Homo sapiens gene names (unchecked): IL10, AHR, ARNT, IDO1, TBK1, IRF3, IRF7, CD4, FOXP3

Caption: Mechanisms and immunotherapeutic targets for glioblastoma (GBM). GBM cells, tumor-resident dendritic cells (DC) and myeloid-derived suppressor cells (MDSC) express indoleamine 2,3 dioxygenase 1 (IDO1). IDO1 expression is regulated by the Jak/STAT and NF-κB pathways, which is induced by IFNγ- and TGF-β-receptor activation, respectively. IDO1 is a cytoplasmic enzyme that metabolizes tryptophan (Trp) to kynurenine (Kyn). Within the GBM cell, Kyn complexes with the aryl hydrocarbon receptor (Ahr), cytoplasmically, facilitating the nuclear translocation and further docking with aryl hydrocarbon receptor nuclear translocator (ARNT) to transcriptionally regulate IL-6, acting as an autocrine loop that amplifies and sustains IDO1 expression. Simultaneously, extracellular Kyn suppresses T effector responses while activating regulatory T cell (Treg; CD4+CD25+FoxP3+) function through a presumably overlapping mechanism. IDO1 directly activates NF-κB signaling which maintains and/or upregulates TGF-β expression. Increased TGF-β levels upregulate CTLA-4 and GITR expression by Treg. CTLA-4 interacts with B7.1 (CD80) and B7.2 (CD86) on DC, resulting in the induction of IDO1 (in DC) and commensurate downregulation of antigen presentation to T cells. Both GBM and MDSC express TGF-β, which synergizes with PD-L1 to suppress the T cell effector response via interaction with PD-1. Moreover, interleukin-10 (IL-10)- and prostaglandin E2 (PGE2)-expressing MDSC act on their cognate receptors expressed by GBM to ramify Jak/STAT and NK-κB-mediated signaling. DNA released by dead/dying GBM cells is phagocytized by resident DC to activate the STING pathway leading to Type 1 interferon (α/β) expression, supporting increased effectiveness of anti-GBM immunity. PD-1 is highly expressed by tumor-infiltrating cytotoxic T cells and PD-L1 is upregulated on cancer/stromal cells in response to T-cell-secreted IFNγ. Blocking the interaction of PD-1-expressing T cells with PD-L1 leads to increased effector function and enhanced GBM immunity. Targets for immunomodulation are shown in red. Note: Although IDO1 expression and signaling are shown in GBM cells, shared signaling patterns are presumed to be present in DC and MDSC as well. TCON: conventional CD4+FoxP3− T cell; TREG: regulatory CD4+FoxP3+ T cell; TC: cytotoxic CD8+ T cell; INCBO24360/NLG919: inhibitors of IDO1; PS1145: inhibitor of the NF-κB pathway; TRX518: humanized monoclonal agonistic antibody for GITR; Ipilimumab: humanized monoclonal antibody for CTLA-4; LY2109761: TGF-β receptor kinase inhibitor; MK-3475/MDX-1106: humanized monoclonal antibodies to PD-1; MEDI4736/MPDL3280A: humanized monoclonal antibodies to PD-L1; Anti-Gr1: mSC-depleting antibody; Daclizumab: humanized anti-CD25 (IL-2Rα); STING: stimulator of interferon genes; TBK1: TANK-binding kinase 1; IRF3/7: interferon regulatory factor 3/7; STAT3: signal transducer and activator of transcription 3; A.
